A human disease entry

Genes
* MYRF (myelin regulatory factor)

The disease described above: Cardiac-urogenital syndrome
KEGG disease H02488
Category: Congenital malformation

Cardiac-urogenital syndrome (CUGS) is characterized by congenital diaphragmatic hernia, congenital heart disease and genitourinary abnormalities. Mutations in MYRF have been identified in patients. MYRF is a membrane-associated transcription factor that plays a pivotal role in oligodendrocyte differentiation and myelination.

Classification
* Human diseases in ICD-11 classification > 20 Developmental anomalies > Multiple developmental anomalies or syndromes > LD2Y  Other specified multiple developmental anomalies or syndromes

Cross-references
* ICD-11: LD2Y
* OMIM: 618280

References
* Pinz H et al. De novo variants in Myelin regulatory factor (MYRF) as candidates of a new syndrome of cardiac and urogenital anomalies. Am J Med Genet A 176:969-972 (2018) doi:10.1002/ajmg.a.38620
* Qi H et al. De novo variants in congenital diaphragmatic hernia identify MYRF as a new syndrome and reveal genetic overlaps with other developmental disorders. PLoS Genet 14:e1007822 (2018) doi:10.1371/journal.pgen.1007822
